Reaction class: C1b-C6a:*-O6a:C1d+O1a-C1d+O6a
KEGG reaction class RC01695 (atom-type changes at the reaction centre, the different atoms and the matched atoms)

## Substrate-product pairs
- Trichloroethanol / Trichloroacetate
- 2,2-Bis(4-hydroxyphenyl)-1-propanol / 2,2-Bis(4-hydroxyphenyl)-propanoic acid

## Reactions
- 2,2-Bis(4-hydroxyphenyl)-1-propanol <=> 2,2-Bis(4-hydroxyphenyl)-propanoic acid (R06887)
- Trichloroethanol + 2 NADPH + 2 Oxygen + 2 H+ <=> Trichloroacetate + 2 NADP+ + 3 H2O (R07107)

## Pathways
- Bisphenol degradation (rn00363)
- Metabolism of xenobiotics by cytochrome P450 (rn00980)
- Microbial metabolism in diverse environments (rn01120)

## Orthologs
- cytochrome P450 family 2 subfamily E1 [EC:1.14.14.-] (K07415)
